Relations of Homo sapiens TARS1 in PathBank, through Pathway Commons
These relations were computed from reaction records, so a cited paper may support only one of the underlying steps.

TARS1 catalyses a step that precedes the step catalysed by ADSL; AK1; AMPD1 [PMID 1429593, 7118399, 9857047]; APRT; ASNS; DARS1; ENPP1; EPRS1; NARS1; PRPS1L1; SEPHS2.